Curated chemical-gene interactions, Comparative Toxicogenomics Database
Organism: Mus musculus

Effects on cell and tissue processes:
- the compound inhibits the reaction [lipopolysaccharide, Escherichia coli O111 B4 results in increased leukocyte migration involved in inflammatory response], in Peritoneal Cavity (PMID 25655391)
- the compound inhibits the reaction [F2 protein results in increased platelet aggregation], in Plasma (PMID 25325928)
- the compound inhibits the reaction [lipopolysaccharide, Escherichia coli O111 B4 affects regulation of vascular permeability], in Peritoneal Cavity (PMID 25655391)

Compound: nothofagin (MeSH C528728)
